Pathway: phosphatidylglycerol biosynthesis
Organism: Photorhabdus laumondii subsp. laumondii (strain DSM 15139 / CIP 105565 / TT01) (Photorhabdus luminescens subsp. laumondii)

Class: Phospholipid metabolism

Sub-pathway: phosphatidylglycerol from CDP-diacylglycerol
Step 1 of 2: CDP-diacylglycerol--glycerol-3-phosphate 3-phosphatidyltransferase, gene pgsA (plu2026), UniProt Q7N5C8, EC 2.7.8.5
  a CDP-1,2-diacyl-sn-glycerol + sn-glycerol 3-phosphate = a 1,2-diacyl-sn-glycero-3-phospho-(1'-sn-glycero-3'-phosphate) + CMP + H(+) [RHEA:12593]
  Location: Cell inner membrane; Multi-pass membrane protein
  Evidence for the pathway: by sequence model
